Regulator: Odanacatib
Type: chemical
Organism: Homo sapiens
Identifier: CID:10152654

Targets:
1. Odanacatib (chemical) down-regulates CTSK by chemical inhibition. Other